MNXR200844: GDP-Man:alpha-D-Gal-diphosphoundecaprenol alpha-1,3-mannosyltransferase

Reaction: GDP + alpha-D-mannosyl-(1->3)-alpha-D-galactosyl-diphospho-di-trans,octa-cis-undecaprenol + H(+) = GDP-alpha-D-mannose + alpha-D-galactosyl-di-trans,octa-cis-undecaprenyl diphosphate
Mass and charge balanced.
Compounds:
- GDP (MNXM1103285; chebi:58189), C10H12N5O11P2, charge -3, SMILES NC1=NC2=C(N=CN2[C@@H]2O[C@H](COP(=O)([O-])OP(=O)([O-])[O-])[C@@H](O)[C@H]2O)C(=O)N1
- alpha-D-mannosyl-(1->3)-alpha-D-galactosyl-diphospho-di-trans,octa-cis-undecaprenol (MNXM1128734; chebi:167468), C67H110O17P2, charge -2, SMILES CC(C)=CCC/C(C)=C/CC/C(C)=C/CC/C(C)=C\CC/C(C)=C\CC/C(C)=C\CC/C(C)=C\CC/C(C)=C\CC/C(C)=C\CC/C(C)=C\CC/C(C)=C\COP(=O)([O-])OP(=O)([O-])O[C@H]1O[C@H](CO)[C@H](O)[C@H](O[C@H]2O[C@H](CO)[C@@H](O)[C@H](O)[C@@H]2O)[C@H]1O
- H(+) (MNXM1; mnx:PROTON), H, charge 1, SMILES [H+]
- GDP-alpha-D-mannose (MNXM1104188; chebi:57527), C16H23N5O16P2, charge -2, SMILES NC1=NC2=C(N=CN2[C@@H]2O[C@H](COP(=O)([O-])OP(=O)([O-])O[C@H]3O[C@H](CO)[C@@H](O)[C@H](O)[C@@H]3O)[C@@H](O)[C@H]2O)C(=O)N1
- alpha-D-galactosyl-di-trans,octa-cis-undecaprenyl diphosphate (MNXM1371467; chebi:138733), C61H100O12P2, charge -2, SMILES CC(C)=CCC/C(C)=C/CC/C(C)=C/CC/C(C)=C\CC/C(C)=C\CC/C(C)=C\CC/C(C)=C\CC/C(C)=C\CC/C(C)=C\CC/C(C)=C\CC/C(C)=C\COP(=O)([O-])OP(=O)([O-])O[C@H]1O[C@H](CO)[C@H](O)[C@H](O)[C@H]1O
EC numbers: 2.4.1.379 (GDP-Man:alpha-D-Gal-diphosphoundecaprenol alpha-1,3-mannosyltransferase)

The same reaction in each source database:
- Rhea 66964: alpha-D-galactosyl-di-trans,octa-cis-undecaprenyl diphosphate + GDP-alpha-D-mannose = alpha-D-mannosyl-(1->3)-alpha-D-galactosyl-diphospho-di-trans,octa-cis-undecaprenol + GDP + H(+)
